Immunometabolism in the tumor microenvironment and its related research progress
Immunometabolism in the tumor microenvironment and its related research progress. Ziheng Zhang, et al. Front Oncol. 2022;12:1024789. PMC9659971, F2

Lactate in the tumor microenvironment. Tumor microenvironment is characterized by high lactic acid enrichment. For the classic Warburg effect and the later Reverse Warburg effect, only the lactate producing cells are different. The former relies on the production of lactic acid by tumor cells themselves, while the latter relies on tumor fibroblasts. High concentration of lactic acid will affect various immune cells in the microenvironment. First, lactic acid can promote M2-type polarization of macrophages through ERK-STAT3 pathway and Gpr132. Secondly, lactic acid can also cause macrophages to overexpress VEGF, thus generating more blood vessels conducive to EMT of tumors. Finally, lactate-induced macrophages produce high levels of TNF-α, which promotes glycolysis of tumor cells, creating a vicious cycle. For Treg, high lactic acid promotes its proliferation, and Treg can actively adapt to this environment by down-regulating Myc and LDH. NK cells, on the other hand, were completely inhibited, including down-regulation of IFN-γ and cytotoxicity, and increased apoptosis.

Possible Homo sapiens genes, matched automatically to the figure's text: GPR132, TNF, TAM, SLC16A3, MYC
Possible Mus musculus genes, matched automatically to the figure's text: Gpr132, Tnf, Slc16a3, Myc
